EC 2.3.1.235: tetracenomycin F2 synthase (BRENDA)
Reaction: 10 malonyl-CoA = tetracenomycin F2 + 10 CoA + 10 CO2 + 2 H2O
Class: Transferases > Acyltransferases > Transferring groups other than aminoacyl groups
Synonyms: TCM F2, TCM PKS, TcmK protein, TcmN polyketide cyclase, type II polyketide synthase
BRENDA pathways: elloramycin biosynthesis
KEGG pathways: Biosynthesis of secondary metabolites; Biosynthesis of type II polyketide backbone

Bao, W.; Wendt-Pienkowski, E.; Hutchinson, C.R. Reconstitution of the iterative type II polyketide synthase for tetracenomycin F2 biosynthesis (1998), Biochemistry, 37, 8132-8138.
Organisms: Streptomyces glaucescens
Natural substrates and products: 10 malonyl-CoA -> tetracenomycin F2 + 10 CoA + 10 CO2 + 2 H2O (the multi-domain polyketide synthase involved in the synthesis of tetracenomycin)
Substrates and products: 10 malonyl-CoA -> tetracenomycin F2 + 10 CoA + 10 CO2 + 2 H2O (the multi-domain polyketide synthase involves a ketosynthase complex (TcmKL), an acyl carrier protein (TcmM), a malonyl CoA:ACP acyltransferase (MAT), and a cyclase (TcmN). A malonyl-CoA molecule is initially bound to the acyl carrier protein and decarboxylated to form an acetyl starter unit. Additional two-carbon units are added from nine more malonyl-CoA molecules; product: tetracenomycin F2 i.e. 4-(3-acetyl-4,5,7,10-tetrahydroxyanthracen-2-yl)-3-oxobutanoic acid)
Function: metabolism (the multi-domain polyketide synthase involved in the synthesis of tetracenomycin)
Subunits: the TcmKL KS alphabeta ketosynthase complex, an acyl carrier protein TcmM ACP, TcmN cyclase, and FabD malonyl CoA:ACP acyltransferase proteins constitute the minimal requirements for a functional tetracenomycin polyketide synthase in vitro
Cloning: overexpression of the tcmKL genes together in Streptomyces lividans to obtain the KS subunits
Purification: purification of the TcmK/TcmL alphabeta complex
Names used: TCM F2; TCM PKS; type II polyketide synthase

Meurer, G.; Hutchinson, C.R. Functional analysis of putative beta-ketoacyl:acyl carrier protein synthase and acyltransferase active site motifs in a type II polyketide synthase of Streptomyces glaucescens (1995), J. Bacteriol., 177, 477-481.
Organisms: Streptomyces glaucescens
Protein: tcmK (P16538) (the multi-domain polyketide synthase (TcmK) involves a ketosynthase complex (TcmKL), an acyl carrier protein (TcmM), a malonyl CoA:ACP acyltransferase (MAT), and a cyclase (TcmN))
Variants: C173A (plasmids carrying the C173A mutation produce no detectable amount of tetracenomycin F2); C173S (plasmids carrying the C173S mutation produce no detectable amount of tetracenomycin F2); H350L/S351A (plasmids carrying the H350L/S351A double mutation produce no detectable amount of tetracenomycin F2); S351A (plasmids carrying the S351A mutation produce high amounts of tetracenomycin F2)
Names used: TcmK protein (the multi-domain polyketide synthase involves a ketosynthase complex (TcmKL), an acyl carrier protein (TcmM), a malonyl CoA:ACP acyltransferase (MAT), and a cyclase (TcmN))

Shen, B.; Hutchinson, C.R. Deciphering the mechanism for the assembly of aromatic polyketides by a bacterial polyketide synthase (1996), Proc. Natl. Acad. Sci. USA, 93, 6600-6604.
Organisms: Streptomyces glaucescens
Protein: tcmN (P16559) (TcmN polyketide cyclase. The multi-domain polyketide synthase involves a ketosynthase complex (TcmKL), an acyl carrier protein (TcmM), a malonyl CoA:ACP acyltransferase (MAT), and a cyclase (TcmN))
Substrates and products: 10 malonyl-CoA -> tetracenomycin F2 + 10 CoA + 10 CO2 + 2 H2O (TcmN is a bifunctional protein that catalyzes the regiospecific cyclization of the linear decaketide (bound to the multi-domain polyketide synthase) to tetracenomycin F2 and the O-methylation of tetracenomycin D3 to tetracenomycin B3)
Cloning: expression of tcmN in Escherichia coli
Purification: TcmN polyketide cyclase
Names used: TcmN polyketide cyclase (the multi-domain polyketide synthase involves a ketosynthase complex (TcmKL), an acyl carrier protein (TcmM), a malonyl CoA:ACP acyltransferase (MAT), and a cyclase (TcmN))